MNXR122688: RXN-9186.c

Reaction: (1S,8aR)-delta-cadinene = 2,7-dihydroxycadalene
Not balanced or not checked.
Compounds:
- (1S,8aR)-delta-cadinene (MNXM2744; chebi:15385), C15H24, charge 0, SMILES CC1=C[C@@H]2C(=C(C)CC[C@H]2C(C)C)CC1
- 2,7-dihydroxycadalene (MNXM9781; metacycM:CPD-9752), C15H18O2, charge 0, SMILES CC1=CC2=C(C(C)C)C=C(O)C(C)=C2C=C1O

The same reaction in each source database:
- MetaCyc RXN-9186: (+)-delta-cadinene => 2,7-dihydroxycadalene
- ModelSEED rxn25430 (RXN-9186.c): (+)-delta-Cadinene = 2,7-dihydroxycadalene
